Pathway figure: Comparative Analysis of Six IRF Family Members in Alveolar Epithelial Cell-Intrinsic Antiviral Responses
Paper: Comparative Analysis of Six IRF Family Members in Alveolar Epithelial Cell-Intrinsic Antiviral Responses. Sandra Wüst, et al. Cells. 2021 Oct;10(10):2600. PMC8533862, F8
Candidate Homo sapiens genes, from OCR of the figure and alias matching: IRF3, MAVS, TBK1, IRF5, MYD88, IRAK4, IRF7, TYK2, STAT1, IRF9, JAK1, IRF2, IRF1
Candidate Mus musculus genes, from OCR of the figure and alias matching: Irf3, Mavs, Tbk1, Irf5, Myd88, Irak4, Irf7, Ifna, Tyk2, Stat1, Irf9, Jak1, Irf2, Irf1

Caption: Schematic overview of the most prominent cell-intrinsic antiviral signaling pathways. The involvement of well-characterized IRF transcription factors is indicated, but does not reflect the actual complexity with various IRFs (e.g., IRF7, IRF1) only being expressed after initial stimulation of the pathway and ensuing positive transcriptional feedback. The figure is based on an illustration by Invivogen (https://www.invivogen.com/review-type1-ifn-production (accessed on 1 September 2021)).
